Regulon: RbsR regulon
Species: Corynebacterium glutamicum ATCC 13032
Database: RegPrecise 3
Biological process: Ribose utilization
Effector: Ribose
Regulator family: LacI
Regulator locus tag: cg1410
Regulog: RbsR - Corynebacteriaceae
Regulator type: Transcription factor
Regulation mode: repressor
Size: 10 genes in 3 operons
Method: comparative genomics reconstruction; positions are relative to the first gene's start codon

Regulated operons:
Operon rbsK
  Site: TATGAAAACGTTTGCATA at -37 (score 6.1)
  rbsK (cg2554): Ribokinase (EC 2.7.1.15)
Operon rbsR-rbsA-rbsC-rbsB-rbsD
  Site: AATGCAATCGATTGCATT at -68 (score 6.1)
  rbsR (cg1410): Transcriptional repressor of ribose utilization, LacI family
  rbsA (cg1411): Ribose ABC transporter, ATP-binding protein
  rbsC (cg1412): Ribose ABC transporter, permease protein
  rbsB (cg1413): Ribose ABC transporter, substrate-binding protein
  rbsD (cg1414): D-ribose pyranase (D-ribose mutarotase) (EC 5.5.1.n1)
Operon uriR-rbsK-uriT-uriH
  Site: AATGTAATCGTTTGCAGC at -61 (score 5.9)
  uriR (cg1547): Pyrimidine utilization transcriptional regulator UriR, LacI family
  rbsK (cg1546): Ribokinase (EC 2.7.1.15)
  uriT (cg1545): Uridine transporter
  uriH (cg1543): Inosine-uridine preferring nucleoside hydrolase (EC 3.2.2.1)
